Pathway: menaquinone biosynthesis
Organism: Shewanella woodyi (strain ATCC 51908 / MS32)

Class: Quinol/quinone metabolism

Member: 2-succinyl-5-enolpyruvyl-6-hydroxy-3-cyclohexene-1-carboxylate synthase, gene menD (Swoo_0209), UniProt B1KM97, EC 2.2.1.9
  isochorismate + 2-oxoglutarate + H(+) = 5-enolpyruvoyl-6-hydroxy-2-succinyl-cyclohex-3-ene-1-carboxylate + CO2 [RHEA:25593]
  Cofactors: Mg(2+), Mn(2+), thiamine diphosphate
  Function: Catalyzes the thiamine diphosphate-dependent decarboxylation of 2-oxoglutarate and the subsequent addition of the resulting succinic semialdehyde-thiamine pyrophosphate anion to isochorismate to yield 2-succinyl-5-enolpyruvyl-6-hydroxy-3-cyclohexene-1-carboxylate (SEPHCHC).
  Evidence for the pathway: by sequence model

Sub-pathway: menaquinol from 1,4-dihydroxy-2-naphthoate
Step 2 of 2: Ubiquinone/menaquinone biosynthesis C-methyltransferase UbiE, gene ubiE (Swoo_0527), UniProt B1KR07, EC 2.1.1.163, 2.1.1.201
  a 2-demethylmenaquinol + S-adenosyl-L-methionine = a menaquinol + S-adenosyl-L-homocysteine + H(+) [RHEA:42640]
  a 2-methoxy-6-(all-trans-polyprenyl)benzene-1,4-diol + S-adenosyl-L-methionine = a 5-methoxy-2-methyl-3-(all-trans-polyprenyl)benzene-1,4-diol + S-adenosyl-L-homocysteine + H(+) [RHEA:28286]
  Function: Methyltransferase required for the conversion of demethylmenaquinol (DMKH2) to menaquinol (MKH2) and the conversion of 2-polyprenyl-6-methoxy-1,4-benzoquinol (DDMQH2) to 2-polyprenyl-3-methyl-6-methoxy-1,4-benzoquinol (DMQH2).
  Evidence for the pathway: by sequence model
